Sobp (MGI:MGI:1924427)
Organism: Mus musculus
Type: Gene Ontology causal activity model

Annotated activities:
- Sobp acts causally upstream of or within locomotory behavior [mutant phenotype: PMID 16962269]
- Sobp acts causally upstream of or within inner ear morphogenesis [mutant phenotype: PMID 16962269]
- Sobp acts causally upstream of or within sensory perception of sound [mutant phenotype: PMID 16962269]